MNXR193169: reaction in the MetaNetX namespace

Reaction: 1,17-dioxo-2,3-seco-androsta-4-en-3-oyl-CoA (MNXM1132345) + H2O (WATER) = 4-hydroxy-1,17-dioxo-2,3-seco-androstan-3-oyl-CoA (MNXM1132346)
Mass and charge balanced.
Compounds:
- 1,17-dioxo-2,3-seco-androsta-4-en-3-oyl-CoA (MNXM1132345; metacycM:CPD-23377), C40H56N7O19P3S, charge -4, SMILES CC(=O)[C@@]1(C)/C(=C/C(=O)SCCNC(=O)CCNC(=O)[C@H](O)C(C)(C)COP(=O)([O-])OP(=O)([O-])OC[C@H]2O[C@@H](N3C=NC4=C3N=CN=C4N)[C@H](O)[C@@H]2OP(=O)([O-])[O-])CC[C@@H]2[C@@H]1CC[C@]1(C)C(=O)CC[C@@H]21
- H2O (WATER; mnx:WATER), H2O, charge 0, SMILES [H]O[H]
- 4-hydroxy-1,17-dioxo-2,3-seco-androstan-3-oyl-CoA (MNXM1132346; metacycM:CPD-23378), C40H58N7O20P3S, charge -4, SMILES CC(=O)[C@@]1(C)C(C(O)C(=O)SCCNC(=O)CCNC(=O)[C@H](O)C(C)(C)COP(=O)([O-])OP(=O)([O-])OC[C@H]2O[C@@H](N3C=NC4=C3N=CN=C4N)[C@H](O)[C@@H]2OP(=O)([O-])[O-])CC[C@@H]2[C@@H]1CC[C@]1(C)C(=O)CC[C@@H]21
EC numbers: 4.2.1

The same reaction in each source database:
- MetaCyc RXN-21491: 1,17-dioxo-2,3-seco-androsta-4-en-3-oyl-CoA + H2O => 4-hydroxy-1,17-dioxo-2,3-seco-androstan-3-oyl-CoA
